Category: Primary cilium;Primary cilium tip
Organism: Homo sapiens
Source: HPA subcellular, main location

Members (2):
1. KIF7, OPRL1